# N-acyl-D-amino-acid deacylase
KEGG ortholog K06015
EC: 3.5.1.81

## Reactions catalysed
* N-Acyl-D-amino acid + H2O <=> Carboxylate + D-Amino acid (R02192)

## Functional classification
* KEGG Orthology (KO) > Not Included in Pathway or Brite > Unclassified: metabolism > Enzymes with EC numbers
* Enzymes > 3. Hydrolases > 3.5  Acting on carbon-nitrogen bonds, other than peptide bonds > 3.5.1  In linear amides > 3.5.1.81  N-acyl-D-amino-acid deacylase

## Cross-references
* GO: 0047420

## References
* Wakayama M et al. Primary structure of N-acyl-D-glutamate amidohydrolase from Alcaligenes xylosoxydans subsp. xylosoxydans A-6. J Biochem 118:204-9 (1995) PMID:8537313
* Wakayama M et al. Cloning and sequencing of a gene encoding D-aminoacylase from Alcaligenes xylosoxydans subsp. xylosoxydans A-6 and expression of the gene in Escherichia coli. Biosci Biotechnol Biochem 59:2115-9 (1995) PMID:8541651
